Mitochondrial ribosome assembly
Homo sapiens, MitoCarta3.0 (Rath et al. 2021, PMID:33174596)

Parent terms: is a Translation

Members (24):
- RBFA (ribosome binding factor A): (matrix)
- MPV17L2 (MPV17 mitochondrial inner membrane protein like 2): (inner membrane)
- YBEY (ybeY metalloendoribonuclease): (matrix)
- MTERF3 (mitochondrial transcription termination factor 3): (matrix)
- PTCD3 (pentatricopeptide repeat domain 3): (matrix)
- MRM3 (mitochondrial rRNA methyltransferase 3): (matrix)
- MRM2 (mitochondrial rRNA methyltransferase 2): (matrix)
- DHX30 (DExH-box helicase 30): (matrix)
- MALSU1 (mitochondrial assembly of ribosomal large subunit 1): (matrix)
- ERAL1 (Era like 12S mitochondrial rRNA chaperone 1): (matrix)
- TRMT61B (tRNA methyltransferase 61B): (matrix)
- MIEF1 (mitochondrial elongation factor 1): (outer membrane, matrix)
- MTERF4 (mitochondrial transcription termination factor 4): (matrix)
- GTPBP10 (GTP binding protein 10): (matrix)
- TFB1M (transcription factor B1, mitochondrial): (matrix)
- NOA1 (nitric oxide associated 1): (inner membrane)
- METTL17 (methyltransferase like 17): (matrix)
- NSUN4 (NOP2/Sun RNA methyltransferase 4): (matrix)
- DDX28 (DEAD-box helicase 28): (matrix)
- FASTKD2 (FASTK mitochondrial RNA regulator 2): (matrix)
- GRSF1 (G-rich RNA sequence binding factor 1): (matrix)
- MTG1 (mitochondrial ribosome associated GTPase 1): (matrix)
- NGRN (neugrin, neurite outgrowth associated): (matrix)
- MTG2 (mitochondrial ribosome associated GTPase 2): (matrix)
